Regulon: Rv1176c regulon
Organism: Mycobacterium tuberculosis H37Rv
Source: CoryneRegNet 7
Regulator gene: hypothetical protein

Activated targets (1):
Operon starting at Rv1175c
  - Rv1176c, hypothetical protein: experimental (Minch et al. 2015), PMID 25581030
